Reaction: 5 superoxide (MNXM1107906) + 3 (4Z,7Z,10Z,13Z,16Z,19Z)-docosahexaenoate (MNXM7161) = 3 8-peroxy-docosahexaenoate (MNXM166710) + 4 H2O (WATER)
Not balanced or not checked.
Compounds:
- superoxide (MNXM1107906; chebi:18421), O2, charge -1, SMILES [O][O-]
- (4Z,7Z,10Z,13Z,16Z,19Z)-docosahexaenoate (MNXM7161; chebi:77016), C22H31O2, charge -1, SMILES CC/C=C\C/C=C\C/C=C\C/C=C\C/C=C\C/C=C\CCC(=O)[O-]
- 8-peroxy-docosahexaenoate (MNXM166710; biggM:CE6420), C22H31O4, charge -1, SMILES CC/C=C/C/C=C/CC/C=C/C=C/C/C(=C/C/C=C/CCC(=O)[O-])OO
- H2O (WATER; mnx:WATER), H2O, charge 0, SMILES [H]O[H]

The same reaction in each source database:
- BiGG: 4 H2O H2O + 3 8-peroxy-docosahexaenoate = 5 H+ + 5 Superoxide anion + 3 Cervonic acid, C22:6 n-3
- VMH: 5 h + 5 superoxide + 3 cervonic acid, C22:6 n-3 => 4 Water + 3 8-peroxy-docosahexaenoate

Names: RE2854

Source identifiers: BiGG RE2854C, VMH RE2854C
MetaNetX MNXR103732
